# C5a-C6a:N1a+*-*+O6a:O5a+R-O6a+R
KEGG reaction class RC01025 (atom-type changes at the reaction centre, the different atoms and the matched atoms)

Substrate-product pairs
- Carboxylate / Amide
- Carboxylate / Monocarboxylic acid amide

Reactions
- Monocarboxylic acid amide + H2O <=> Carboxylate + Ammonia (R03909)
- Amide + H2O <=> Carboxylate + Ammonia (R06134)

Orthologs
- amidase [EC:3.5.1.4] (K01426)
